ZKSCAN7 (zinc finger protein 167)
Signalling relations curated in SPIKE. Organism: Homo sapiens.

- Interacts with: ZSCAN32 (IP) [PMID 16189514]; NFIC (IP) [PMID 16189514]; SCAND1 (IP) [PMID 16189514]; SNX9 (Y2H) [PMID 16189514]